Possible Homo sapiens genes, matched automatically to the figure's text: TNF, FAS, TRADD, RIPK1, TRAF2, FADD, BAX, CASP8, CASP9, CASP7, CASP3, DES

Paper: PMC7123501
Pathway figure: Simplified scenario model illustrating the intrinsic and extrinsic apoptotic pathways
